ROOH
KEGG compound C15498
Also called: Hydroperoxide

Properties
Formula: HO2R

Reactions
Tryparedoxin + ROOH <=> Tryparedoxin disulfide + H2O + ROH (R08360, EC 1.11.1.-)
Trypanothione + ROOH <=> Trypanothione disulfide + H2O + ROH (R08362, EC 1.11.1.-)
Thioredoxin + ROOH <=> Thioredoxin disulfide + H2O + ROH (R12570, EC 1.11.1.24)
Glutaredoxin + ROOH <=> Glutaredoxin disulfide + H2O + ROH (R12571, EC 1.11.1.25)
2 Glutathione + ROOH <=> Glutathione disulfide + H2O + ROH (R12578, EC 1.11.1.27)
NADH + ROOH + H+ <=> NAD+ + H2O + ROH (R12579, EC 1.11.1.26)
[Protein]-N6-[(R)-dihydrolipoyl]-L-lysine + ROOH <=> Protein N6-(lipoyl)lysine + H2O + ROH (R12602, EC 1.11.1.28)
Enzyme N6-(dihydrolipoyl)lysine + ROOH <=> Enzyme N6-(lipoyl)lysine + H2O + ROH (R12603, EC 1.11.1.28)

Comment
Generic compound in reaction hierarchy

Cross-references
PubChem: 17396490
ChEBI: 79974
